Type: phenotype
Organism: Homo sapiens

Curated causal relations that act on it:
ACE2 (Angiotensin-converting enzyme 2) up-regulates [this phenotype] (indirect).
  Evidence (PMID 32231345; Homo sapiens; doi.org/10.1101/2020.03.09.983247): Unlike SARS-CoV, live SARS-CoV-2-infected cells were found to form typical syncytium, suggesting that SARS-CoV-2 may mainly utilize the plasma membrane fusion pathway to enter and replicate inside host cells. Consistently, in the cell–cell fusion system, SARS-CoV-2 S protein could effectively mediate the formation of syncytium between the effector cell and the target cell in the absence of an exogenous proteolytic enzyme, e.g., trypsin, while SARS-CoV S protein could not. Actually, the plasma membrane fusion pathway is more efficient than the endosomal membrane fusion pathway for most viruses because the latter is more prone to activating the host cell antiviral immunity.

CoV2 Spike protein-ACE2 (complex: S, ACE2) up-regulates [this phenotype] (indirect).
  Evidence (PMID 32231345; Homo sapiens; doi.org/10.1101/2020.03.09.983247): Unlike SARS-CoV, live SARS-CoV-2-infected cells were found to form typical syncytium, suggesting that SARS-CoV-2 may mainly utilize the plasma membrane fusion pathway to enter and replicate inside host cells. Consistently, in the cell-cell fusion system, SARS-CoV-2 S protein could effectively mediate the formation of syncytium between the effector cell and the target cell in the absence of an exogenous proteolytic enzyme, e.g., trypsin, while SARS-CoV S protein could not. Actually, the plasma membrane fusion pathway is more efficient than the endosomal membrane fusion pathway for most viruses because the latter is more prone to activating the host cell antiviral immunity.
  Evidence (PMID 32221306; Homo sapiens): We demonstrated that SARS-CoV-2 S protein entry on 293/hACE2 cells is mainly mediated through endocytosis, and that PIKfyve, TPC2, and cathepsin L are critical for virus entry. We further found that SARS-CoV-2 S protein could trigger syncytia in 293/hACE2 cells independent of exogenous protease.

ESCRT-I complex, VPS37A-UBAP1 variant (complex: UBAP1, VPS28, TSG101, VPS37A) up-regulates [this phenotype] (indirect).
  Evidence (PMID 22361144; Homo sapiens): In vivo and in vitro data suggest a key role for the ESCRT-III complex in all ESCRT-mediated membrane remodeling (budding and scission) reactions, although the mechanism is not understood. Hence, ESCRT-III filaments may have a dual role during MVB sorting: cargo sequestration within the site of MVB vesicle formation and membrane budding/scission.

ESCRT-II complex (complex: VPS25, VPS36, SNF8) up-regulates [this phenotype] (indirect).
  Evidence (PMID 22361144; Homo sapiens): In vivo and in vitro data suggest a key role for the ESCRT-III complex in all ESCRT-mediated membrane remodeling (budding and scission) reactions, although the mechanism is not understood. Hence, ESCRT-III filaments may have a dual role during MVB sorting: cargo sequestration within the site of MVB vesicle formation and membrane budding/scission.

ESCRT-III (complex: CHMP2A, CHMP1B, CHMP7, CHMP4C, CHMP6, CHMP4A, CHMP4B, CHMP1A, CHMP5, CHMP2B, CHMP3) up-regulates [this phenotype] (indirect).
  Evidence (PMID 22361144; Homo sapiens): In vivo and in vitro data suggest a key role for the ESCRT-III complex in all ESCRT-mediated membrane remodeling (budding and scission) reactions, although the mechanism is not understood. Hence, ESCRT-III filaments may have a dual role during MVB sorting: cargo sequestration within the site of MVB vesicle formation and membrane budding/scission.
  Evidence (PMID 26775243; Homo sapiens): The ESCRT machinery drives a diverse collection of membrane remodeling events, including multivesicular body biogenesis, release of enveloped retroviruses and both reformation of the nuclear envelope and cytokinetic abscission during mitotic exit.

HLA-DRA (HLA class II histocompatibility antigen, DR alpha chain) up-regulates [this phenotype] (indirect).
  Evidence (PMID 21178476; Homo sapiens, B-lymphocyte): Fusion with a B cell requires a ternary complex of gHgLgp42. Fusion is triggered by an interaction between gp42 and HLA class II.

HLA-DRB1 (HLA class II histocompatibility antigen, DRB1 beta chain) up-regulates [this phenotype] (indirect).
  Evidence (PMID 21178476; Homo sapiens, B-lymphocyte): Fusion with a B cell requires a ternary complex of gHgLgp42. Fusion is triggered by an interaction between gp42 and HLA class II.

SNARE_complex (complex: SNAP25, VAMP2, STX1A) up-regulates [this phenotype] (indirect).
  Evidence (PMID 30267828; Homo sapiens, neuron): The best-studied SNARE-complex is the one formed between three proteins, VAMP2/synaptobrevin-2, syntaxin-1, and SNAP-25, that mediate fast exocytosis in neuronal cells. The event directly leading to membrane fusion is theassembly of the C-terminal end of the SNARE-complex,and the linker domains, which couples the releasedenergy directly to the fusion of the membranes

STX11-SNAP23 SNARE complex (complex: SNAP23, STX11) up-regulates [this phenotype] (indirect).
  Evidence (PMID 22767500; Homo sapiens, T-lymphocyte): Coimmunoprecipitation experiments showed that syntaxin-11 can form SNARE complexes with both VAMP-8 and SNAP-23.  The SNAREs form transmembrane complexes that mediate membrane fusion and granule cargo release.

STX11-VAMP8 SNARE complex (complex: STX11, STXBP2, VAMP8) up-regulates [this phenotype] (indirect).
  Evidence (PMID 22767500; Homo sapiens, T-lymphocyte): Coimmunoprecipitation experiments showed that syntaxin-11 can form SNARE complexes with both VAMP-8 and SNAP-23.  The SNAREs form transmembrane complexes that mediate membrane fusion and granule cargo release.

STX17-VAMP8 SNARE complex (complex: SNAP29, STX17, VAMP8) up-regulates the activity of [this phenotype] (indirect).
  Evidence (PMID 23217709; Homo sapiens, HEK-293 cell): Here, we identify syntaxin 17 (Stx17) as the autophagosomal SNARE required for fusion with the endosome/lysosome. Stx17 localizes to the outer membrane of completed autophagosomes but not to the isolation membrane (unclosed intermediate structures); for this reason, the lysosome does not fuse with the isolation membrane. Stx17 interacts with SNAP-29 and the endosomal/lysosomal SNARE VAMP8.

Regulated entity: Membrane_fusion
Identifier: SIGNOR-PH122